A mathematical model


Rules and equations
- d(F153)/dt = (P152 - P153 - F153 * R152) / L15
- F152 = F151 - F153
- d(V15)/dt = F152
- d(F103)/dt = (P102 - P103 - F103 * R102) / L10
- F102 = F101 - F103
- d(V10)/dt = F102
- P112 = V11 / Com11
- 0 = P53 - P102 - F101 * R101
- 0 = F101 - (F53 - F111)
- 0 = P53 - P112 - F111 * R111
- d(F113)/dt = (P112 - P113 - F113 * R112) / L11
- F112 = F111 - F113
- d(V11)/dt = F112
- P122 = V12 / Com12
- d(F123)/dt = (P122 - P123 - F123 * R122) / L12
- F122 = F121 - F123
- d(V12)/dt = F122
- P132 = V13 / Com13
- 0 = P63 - P122 - F121 * R121
- 0 = F121 - (F63 - F131)
- 0 = P63 - P132 - F131 * R131
- Finlet = (Pinlet - P12) / R11
- P12 = V1 / Com1
- d(F13)/dt = (P12 - P13 - F13 * R12) / L1
- F12 = Finlet - F13
- d(V1)/dt = F12
- P22 = V2 / Com2
- d(F23)/dt = (P22 - P23 - F23 * R22) / L2
- F22 = F21 - F23
- d(V2)/dt = F22
- P32 = V3 / Com3
- 0 = P13 - P22 - F21 * R21
- 0 = F21 - (F13 - F31)
- 0 = P13 - P32 - F31 * R31
- d(F33)/dt = (P32 - P33 - F33 * R32) / L3
- F32 = F31 - F33
- d(V3)/dt = F32
- P42 = V4 / Com4
- d(F43)/dt = (P42 - P43 - F43 * R42) / L4
- F42 = F41 - F43
- d(V4)/dt = F42
- P52 = V5 / Com5
- 0 = P23 - P42 - F41 * R41
- 0 = F41 - (F23 - F51)
- 0 = P23 - P52 - F51 * R51
- d(F53)/dt = (P52 - P53 - F53 * R52) / L5
- F52 = F51 - F53
- d(V5)/dt = F52
- P62 = V6 / Com6
- d(F63)/dt = (P62 - P63 - F63 * R62) / L6
- F62 = F61 - F63
- d(V6)/dt = F62
- P72 = V7 / Com7
- 0 = P33 - P62 - F61 * R61
- 0 = F61 - (F33 - F71)
- 0 = P33 - P72 - F71 * R71
- d(F73)/dt = (P72 - P73 - F73 * R72) / L7
- F72 = F71 - F73
- d(V7)/dt = F72
- P82 = V8 / Com8
- d(F83)/dt = (P82 - P83 - F83 * R82) / L8
- F82 = F81 - F83
- d(F133)/dt = (P132 - P133 - F133 * R132) / L13
- F132 = F131 - F133
- d(V13)/dt = F132
- P142 = V14 / Com14
- d(F143)/dt = (P142 - P143 - F143 * R142) / L14
- F142 = F141 - F143
- d(V14)/dt = F142
- d(V8)/dt = F82
- P92 = V9 / Com9
- 0 = P43 - P82 - F81 * R81
- 0 = F81 - (F43 - F91)
- 0 = P43 - P92 - F91 * R91
- d(F93)/dt = (P92 - P93 - F93 * R92) / L9
- F92 = F91 - F93
- d(V9)/dt = F92
- P102 = V10 / Com10
- P152 = V15 / Com15
- 0 = P73 - P142 - F141 * R141
- 0 = F141 - (F73 - F151)
- 0 = P73 - P152 - F151 * R151

Parameters
P33 pascal; F43 = 0 m^3/sec; F41 m^3/sec; Com9 = 7.42e-06 m^3/pa; Com8 = 7.42e-06 m^3/pa; Com7 = 1.48e-05 m^3/pa; F123 = 0 m^3/sec; Com6 = 1.48e-05 m^3/pa; Com5 = 1.48e-05 m^3/pa; P143 = 0 pascal; F121 m^3/sec; Com4 = 1.48e-05 m^3/pa
Com3 = 2.97e-05 m^3/pa; Com2 = 2.97e-05 m^3/pa; Com1 = 5.93e-05 m^3/pa; R22 = 757.258 kg/sec*m^4; R21 = 757.258 kg/sec*m^4; P23 pascal; F33 = 0 m^3/sec; F31 m^3/sec; V15 = 0 ml; V14 = 0 m^3; V13 = 0 m^3; V12 = 0 m^3
V11 = 0 m^3; V10 = 0 m^3; F113 = 0 m^3/sec; P133 = 0 pascal; F111 m^3/sec; R12 = 402.87 kg/sec*m^4; R11 = 402.87 kg/sec*m^4; P13 pascal; F23 = 0 m^3/sec; F21 m^3/sec; L15 = 371.822 kg/m^4/ml; L14 = 371.822 kg/m^4/ml
F103 = 0 m^3/sec; L13 = 371.822 kg/m^4/ml; L12 = 371.822 kg/m^4/ml; F101 m^3/sec; P123 = 0 pascal; L11 = 371.822 kg/m^4/ml; L10 = 371.822 kg/m^4/ml; F13 = 0 m^3/sec; P113 = 0 pascal; Pinlet; P103 = 0 pascal; R152 = 2723.57 kg/sec*m^4
R151 = 2723.57 kg/sec*m^4; R142 = 2723.57 kg/sec*m^4; R141 = 2723.57 kg/sec*m^4; R92 = 2723.57 kg/sec*m^4; R91 = 2723.57 kg/sec*m^4; P93 = 0 pascal; Com15 = 7.42e-06 m^3/pa; Com14 = 7.42e-06 m^3/pa; R132 = 2723.57 kg/sec*m^4; Com13 = 7.42e-06 m^3/pa; R131 = 2723.57 kg/sec*m^4; Com12 = 7.42e-06 m^3/pa
Com11 = 7.42e-06 m^3/pa; Com10 = 7.42e-06 m^3/pa; R82 = 2723.57 kg/sec*m^4; R81 = 2723.57 kg/sec*m^4; P83 = 0 pascal; F93 = 0 m^3/sec; F91 m^3/sec; R122 = 2723.57 kg/sec*m^4; R121 = 2723.57 kg/sec*m^4; R72 = 1410.97 kg/sec*m^4; R71 = 1410.97 kg/sec*m^4; P73 pascal
F83 = 0 m^3/sec; F81 m^3/sec; L9 = 371.822 kg/m^4/ml; L8 = 371.822 kg/m^4/ml; L7 = 423.15 kg/m^4/ml; L6 = 423.15 kg/m^4/ml; L5 = 423.15 kg/m^4/ml; L4 = 423.15 kg/m^4/ml; L3 = 490.664 kg/m^4/ml; L2 = 490.664 kg/m^4/ml; L1 = 568.242 kg/m^4/ml; R112 = 2723.57 kg/sec*m^4
R111 = 2723.57 kg/sec*m^4; R62 = 1410.97 kg/sec*m^4; R61 = 1410.97 kg/sec*m^4; P63 pascal; F73 = 0 m^3/sec; F71 m^3/sec; F153 = 0 m^3/sec; F151 m^3/sec; R102 = 2723.57 kg/sec*m^4; R101 = 2723.57 kg/sec*m^4; R52 = 1410.97 kg/sec*m^4; R51 = 1410.97 kg/sec*m^4
P53 pascal; F63 = 0 m^3/sec; F61 m^3/sec; F143 = 0 m^3/sec; F141 m^3/sec; V9 = 0 m^3; V8 = 0 m^3; V7 = 0 m^3; V6 = 0 m^3; V5 = 0 m^3; V4 = 0 m^3; V3 = 0 m^3
V2 = 0 m^3; V1 = 0 m^3; R42 = 1410.97 kg/sec*m^4; R41 = 1410.97 kg/sec*m^4; P43 pascal; F53 = 0 m^3/sec; F51 m^3/sec; F133 = 0 m^3/sec; P153 = 0 pascal; F131 m^3/sec; R32 = 757.258 kg/sec*m^4; R31 = 757.258 kg/sec*m^4

This is Comp_four_gen_weibel_lung_0 (Physiome JSim model).



MODEL NUMBER: 0120 MODEL NAME: Comp_four_gen_weibel_lung SHORT DESCRIPTION: This model represents four generations of the bipodial human lung or the Weibel lung. The lengths and diameter of the airways are based on the Weibel lung geomtery. The airways are assumed compliant. ************************************************************************************ C O M P L I A N T F O U R G E N E R A T I O N W E I B E L L U N G ************************************************************************************ SCHEMATIC: F151 R151 P152 R152 F153 L15 |--------/\/\/\/\----o----/\/\/\/\--------CCCCCC--------o P153 | | | --- c15 | --- V15 | F152 | F71 R71 P72 R72 F73 F7 | ----- |--------/\/\/\/\----o----/\/\/\/\--------CCCCCC--------o --- | | | - | --- Com7 | | --- V7 | | F72 | | | ----- | F141 R141 P142 R142 F143 L14 | --- |--------/\/\/\/\----o----/\/\/\/\--------CCCCCC--------o P143 | - | | --- Com14 | --- V14 | F142 | | ----- F31 R31 P32 R32 F33 L3 | --- |--------/\/\/\/\----o----/\/\/\/\--------CCCCCC--------o P33 - | | | | --- Com3 | | --- V3 | | F32 | | | ----- | F131 R131 P132 R132 F133 L13 | --- | |--------/\/\/\/\----o----/\/\/\/\--------CCCCCC--------o P133 | - | | | | | | --- Com13 | | | --- V13 | | | F132 | | | F61 R61 P62 R62 F63 L6 | ----- | |--------/\/\/\/\----o----/\/\/\/\--------CCCCCC--------o P63 --- | | | - | --- Com6 | | --- V6 | | F62 | | | ----- | F122 R121 P122 R122 F123 L12 | --- |--------/\/\/\/\----o----/\/\/\/\--------CCCCCC--------o P123 | - | | --- Com12 | --- V12 | F122 | Finlet R11 P12 R12 F13 L1 | ----- --------/\/\/\/\----o----/\/\/\/\--------CCCCCC--------o P13 --- Pinlet | | - --- Com1 | F111 R111 P112 R112 F113 L11 --- V1 | |--------/\/\/\/\----o----/\/\/\/\--------CCCCCC--------o P113 F12 | | | | ----- | | --- Com11 --- | | --- V11 - | | F112 | | F51 R52 P52 R52 F53 L5 | ----- | |--------/\/\/\/\----o----/\/\/\/\--------CCCCCC--------o P53 --- | | | | - | | --- Com5 | | | --- V5 | | | F52 | | | | ----- | F101 R101 P102 R102 F103 L10 | | --- |--------/\/\/\/\----o----/\/\/\/\--------CCCCCC--------o P103 | | - | | | --- Com10 | | --- V10 | | F102 | | | ----- | F21 R21 P22 R22 F23 L3 | --- |--------/\/\/\/\----o----/\/\/\/\--------CCCCCC--------o P23 - | | --- Com2 | --- V2 | F22 | | ----- | F91 R91 P92 R92 F93 L9 --- | |--------/\/\/\/\----o----/\/\/\/\--------CCCCCC--------o P93 - | | | | | --- Com9 | | --- V9 | | F92 | | F41 R41 P42 R42 F43 L4 | ----- |--------/\/\/\/\----o----/\/\/\/\--------CCCCCC--------o P43 --- | | - --- Com4 | --- V4 | F42 | | ----- | F81 R81 P82 R82 F83 L8 --- |--------/\/\/\/\----o----/\/\/\/\--------CCCCCC--------o P83 - | --- Com8 --- V8 | F82 ----- --- -
LEGEND:
|| || or ----- = Compliance CCCCC = Inductance || -----
o = Junction < or > = Flow ----- = Ground --- -
DETAILED DESCRIPTION: This model represents four generations of the bipodial human lung or the Weibel lung. The lengths and diameter of the airways are based on the Weibel model. The resistance and the inductance of the airway segments are calculated based on the article by Barbini P (See reference). The capicitance or the compliance of the lung is considered to 23 be l/cmH2O. The driving force for this model was a pressure gradient. A sinewave of amplitude 10 pa was prescribed at the inlet. The outlets were maintained at zero pressure. The resistor in the electrical circuit represent the viscous effect or resistance near the wall and the inductor represent the inertial effect to air.
SHORTCOMINGS/GENERAL COMMENTS:
In order to see the curves representing the flow, volume change, and pressure wave, first select the “Comp_four_gen_weibel_lulng” tab at the top of the applet. Next select the “Run” button. There are four plot pages representing each generation of the Weibel lung. To view the curves for the trachea or generation 0 select “P_V_F_vs_t_gen_0” in the right workspace. Likewise, to view the curves for the generations 1, 2 or 3 select “P_V_F_vs_t_gen_1”, “P_V_F_vs_t_gen_2”, or “P_V_F_vs_t_gen_3” respectively. For a description of the variables in the plot page click “Notes” at the bottom of the left workspace.
KEY WORDS: Compliant lung, Weibel model, Human lung model, Tutorial, Respiratory System, Respiratory Mechanics, Airway
REFERENCES: Barbini, P., C. Brighenti, G. Cevenini,and G. Gnudi. A Dynamic Morphometric Model of the Normal Lung for Studying Expiratory Flow Limitation in Mechanical Ventilation. Ann. Biomed. Eng., Vol. 33, No. 4, May 2005, pp. 518–530
Weibel, E. R. Morphometry of the Human Lung. Berlin: Springer-Verlag, 1963.
REVISION HISTORY: Original Author : SKabilan Date: 06/12/07 Revised by: Date:23may11 : Update comment format